probable transcriptional regulator (PA2469)

Organism: Pseudomonas aeruginosa PAO1
Location: Cytoplasmic
General function: regulation of transcription, DNA-templated
Specific function: sequence-specific DNA binding transcription factor activity

Gene Ontology:
Function: sequence-specific DNA binding transcription factor activity
Process: regulation of transcription, DNA-templated